A KEGG ortholog group

Name of this ortholog: [protein]-L-lysine N-acetyltransferase
KEGG ortholog K03826
Symbol: yiaB_C
EC: 2.3.1.338

Genes in model organisms:
- Escherichia coli K-12 MG1655: yiaC, yjaB
